Podometrics as a potential clinical tool for glomerular disease management
Podometrics as a potential clinical tool for glomerular disease management. Masao Kikuchi, et al. Semin Nephrol. ;35(3):245-255. PMC4518207, F4

In this scenario age (representing the effect of time in relation to genetic, epigenetic and environmental interactions) is the dominant underlying major pathway. All progressive glomerular diseases impact progression through effects on podocyte number or glomerular volume or both. The net effect is to drive progressive reduction in podoyte density which triggers further podocyte detachment, tuft collapse and glomerulosclerosis. These processes including downstream proteinuria drive tubule-interstitial inflammation and scarring. Parallel age-associated NFκB-driven processes (arterioscelerosis and glomerular aging) further amplify these processes (,). According to this scenario the central elements common to all glomerular disease progression (glomerular volume and podocyte number) will be determinative of outcome and represent major unrecognized opportunities for therapeutic intervention.

Automatic matches of the figure's words to Homo sapiens gene names (unchecked): CD79A, ACTN4, MUC1, MLYCD, HSP90B2P, NFKB1, RELA, RELB, REL, NFKB2
